MNXR173029: phosphatidylcholine--sterol O-acyltransferase

Reaction: 1-Acyl-sn-glycero-3-phosphocholine + Steryl ester = phosphatidylcholine(1+) + 3beta-Hydroxysterol
Not balanced or not checked.
EC numbers: 2.3.1.43 (phosphatidylcholine--sterol O-acyltransferase)

The same reaction in each source database:
- SABIO-RK 2104: Phosphatidylcholine + Sterol = Steryl ester + 1-Acyl-sn-glycero-3-phosphocholine
